Pathway: polypeptide chain elongation
Organism: Chloroherpeton thalassium (strain ATCC 35110 / GB-78)

Class: Protein biosynthesis

Member: Elongation factor P, gene efp (Ctha_0705), UniProt B3QW61
  Location: Cytoplasm
  Function: Involved in peptide bond synthesis. Stimulates efficient translation and peptide-bond synthesis on native or reconstituted 70S ribosomes in vitro. Probably functions indirectly by altering the affinity of the ribosome for aminoacyl-tRNA, thus increasing their reactivity as acceptors for peptidyl transferase.
  Evidence for the pathway: by sequence model
